Equation: biphenyl-2,3-diol + O2 = 2-hydroxy-6-oxo-6-phenylhexa-2,4-dienoate + H(+)
Participants:
- biphenyl-2,3-diol: CHEBI:16205; formula C12H10O2, charge 0; SMILES Oc1cccc(-c2ccccc2)c1O
- O2 [dioxygen]: CHEBI:15379; formula O2, charge 0; SMILES O=O
- 2-hydroxy-6-oxo-6-phenylhexa-2,4-dienoate: CHEBI:58284; formula C12H9O4, charge -1; SMILES O=C([O-])C(O)=CC=CC(=O)c1ccccc1
- H(+) [hydron]: CHEBI:15378; formula H, charge 1; SMILES [H+]
Reaction SMILES (left to right): OC1=C(O)C(C2=CC=CC=C2)=CC=C1.O=O>>[H]C(=CC(=O)C1=CC=CC=C1)C=C(O)C(=O)[O-].[H+]
Status: approved, chemically balanced.

Enzymes curated in Swiss-Prot (8 proteins, 6 organisms):
- Geobacillus genomosp. 3: bphC (Q8GR45)
- Metapseudomonas furukawaii (Pseudomonas furukawaii): bphC (P08695)
- Paraburkholderia xenovorans (strain LB400): bphC (P47228)
- Pseudomonas sp. (strain KKS102): bphC (P17297)
- Rhodococcus globerulus: bphC1 (P47231); bphC2 (P47232); bphC3 (P47233)
- Sphingomonas paucimobilis (Pseudomonas paucimobilis): bphC (P11122)

Literature: PMID:12728990, PMID:11293547, PMID:15715866, PMID:12672826

Enzyme classification: EC 1.13.11.39, biphenyl-2,3-diol 1,2-dioxygenase
Gene Ontology function: GO:0018583 biphenyl-2,3-diol 1,2-dioxygenase activity
Cross-references: MetaCyc BIPHENYL-23-DIOL-12-DIOXYGENASE-RXN; KEGG R03462
Rhea entry RHEA:14413.
